MIR1268B (Homo sapiens): relations recorded in Comparative Toxicogenomics Database

MIR1268B is affected by Licochalcone B [PMID 33647349]; paracetamol [PMID 29067470]; sodium arsenite [PMID 34032870].